L-Isoleucyl-tRNA(Ile)
KEGG compound C03127

[Properties]
* Formula: C21H32N6O11PR(C5H8O6PR)n

[Reactions]
* Protein <=> L-Isoleucyl-tRNA(Ile) (R00170)
* ATP + L-Isoleucine + tRNA(Ile) <=> AMP + Diphosphate + L-Isoleucyl-tRNA(Ile) (R03656, EC 6.1.1.5)
* L-Isoleucyl-tRNA(Ile) + Altemicidin <=> tRNA(Ile) + (Sulfonamide-N)(L-isoleucyl)altemicidin (R13434, EC 2.3.2.39)

[Pathways]
* Aminoacyl-tRNA biosynthesis (map00970)

[Cross-references]
* PubChem: 6020
* ChEBI: 29160
